Relations of Homo sapiens FGD5 in Comparative Toxicogenomics Database, through Pathway Commons
This database curates links between chemicals and genes. Its gene-to-gene pairs are inferred by rule, often only because both genes are linked to the same chemical, so the cited papers may not show a direct effect.

FGD5 has its expression controlled by ESR2 [PMID 20404318]; NOG [PMID 27188386].
FGD5 has its state changed by CXCL8 [PMID 25435355, 28238931]; HSPA1A [PMID 25435355, 31730894].
FGD5 is affected by 17beta-estradiol [PMID 20404318]; 4,4'-sulfonyldiphenol [PMID 31601247]; 5-aza-2'-deoxycytidine [PMID 23300844]; Aflatoxin B2 alpha [PMID 30157460]; CGP 52608 [PMID 28238834]; N-Nitrosopyrrolidine [PMID 32234424]; O-methyleugenol [PMID 32234424]; Resveratrol [PMID 23557933]; S-(1,2-dichlorovinyl)-L-cysteine [PMID 35811015]; aflatoxin B1 [PMID 30157460, 32234424]; amiodarone [PMID 19774075]; benzo[a]pyrene [PMID 25435355, 27195522, 27901495, 30157460, 32234424]; benzo[e]pyrene [PMID 30157460]; cisplatin [PMID 23300844]; cobalt dichloride [PMID 19320972]; cyclosporin A [PMID 27989131]; dorsomorphin [PMID 27188386]; entinostat [PMID 26272509, 27188386]; ethylparaben [PMID 37690743]; lipopolysaccharide [PMID 35811015]; methapyrilene [PMID 30157460]; nickel atom [PMID 25583101]; panobinostat [PMID 26272509, 27188386]; phenylmercury acetate [PMID 27188386]; trichostatin A [PMID 24935251, 26272509, 27188386].
FGD5 is affected by valproic acid [PMID 23179753, 24383497, 24935251, 25979313, 26272509, 27188386 and 2 more].
FGD5 is in a complex with RORA.